Curated chemical-gene interactions, Comparative Toxicogenomics Database
Organism: organism not stated

Interactions in context:
- CYP17A1 protein results in increased chemical synthesis of the compound (PMID 22285649)
- CYP7B1 protein results in increased metabolism of the compound (PMID 16630558)
- the compound binds to and results in increased activity of SIGMAR1 protein (PMID 12736327, 16132061)

Compound: Dehydroepiandrosterone (MeSH D003687)
